Caption: Different optogenetic systems can be used to achieve flux control in various ways. Sketch of circuits adapted from each paper. (a). Lalwani et al. [] controlled mevalonate production using the pDawn system. (b). Raghavan et al. [] used a light-responsive split T7 RNA polymerase (T7RNAP) to control lycopene production. (c). Zhao et al. [] used EL222—composed of the VP16 trans-activation domain, light-voltage photosensitive domain (LOV) and helix-turn-helix DNA-binding domain (HTH DNABD)—to dynamically regulate isobutanol production. Blue light stimulation activates gene expression in the OPTO-EXP system, and gene expression in the optoINVRT system is activated in the dark via the GAL regulatory pathway (GAL4 is constitutively expressed in this system). (d). Senoo et al. [] used the CcaS/CcaR system to regulate glucolysis flux. (e). Zhao et al. [] developed a light-induced phase-separated cluster formation. Sequential enzymatic reactions are favored in this conformation. (f). Ding et al. [] used the EL222 and Bphs systems to regulate division timing in E. coli to restore the growth rate and improve acetoin production.
Paper: The Promise of Optogenetics for Bioproduction: Dynamic Control Strategies and Scale-Up Instruments. Sylvain Pouzet, et al. Bioengineering (Basel). 2020 Dec;7(4):151. PMC7712799, Figure 1
Pathway figure: Different optogenetic systems can be used to achieve flux control in various ways
